Possible Homo sapiens genes, matched automatically to the figure's text: NRP1, FOXC2, FOXC1, NRP2, HEY2, HEY1, SOX17, SOX7, SOX18, EPHB4

Caption: Arterial-venous and lymphatic specification in vertebrate embryo. Due to secretion of sonic hedgehog from the notochord VEGF expression is induced in adjacent somites. In nearby ECs VEGF leads to FoxC1 and FoxC2 mediated upregulation of components of the Notch signalling pathway (Notch-1 and DLL4). Thereupon Hey1/2 are expressed which, in addition to Sox7, Sox17 and Sox18, lead to arterial specification and EphrinB2 marker expression. COUP-TFII is responsible for suppression of Nrp1 expression and inhibits Notch signalling which leads to venous differentiation with the marker expression of Nrp2 and EphB4. Later on some venous ECs of the anterior cardinal vein begin to express Sox18 that precedes expression of Prox-1 and COUP-TFII. Prox-1 induces expression of lymphatic markers like podoplanin and is the major mediator for LECs specification. Modified from ().
Paper: Life is a pattern: vascular assembly within the embryo. Jennifer Heinke, et al. Front Biosci (Elite Ed). ;4:2269-2288. PMC3328211, F2
Pathway figure: Arterial-venous and lymphatic specification in vertebrate embryo
